References for The Vacuolar Protein Sorting-associated Protein (VPS) Family (TC 8.A.225)

Perini, E.D., R. Schaefer, M. Stöter, Y. Kalaidzidis, and M. Zerial. (2014). Mammalian CORVET is required for fusion and conversion of distinct early endosome subpopulations. Traffic 15: 1366-1389.